EC 4.1.1 (BRENDA)
BRENDA pathways: phenylalanine metabolism; propionate fermentation
KEGG pathways: Amino sugar and nucleotide sugar metabolism; Aminobenzoate degradation; Ascorbate and aldarate metabolism; Benzoate degradation; Biosynthesis of secondary metabolites; Biosynthesis of type II polyketide products; Chloroalkane and chloroalkene degradation; Cyanoamino acid metabolism; Microbial metabolism in diverse environments; Naphthalene degradation; Pentose and glucuronate interconversions; Phenylalanine metabolism; Polycyclic aromatic hydrocarbon degradation; Propanoate metabolism; Purine metabolism; Pyruvate metabolism; Tryptophan metabolism; Tyrosine metabolism; Ubiquinone and other terpenoid-quinone biosynthesis
MetaCyc pathways: (-)-dehydrodiconiferyl alcohol degradation; 2,3-dihydroxybenzoate degradation; 5,5'-dehydrodivanillate degradation; FR-900098 and FR-33289 antibiotics biosynthesis; L-ascorbate degradation V; L-phenylalanine degradation II (anaerobic); L-phenylalanine degradation III; L-tryptophan degradation XI (mammalian, via kynurenine); UDP-D-apiose biosynthesis (from UDP-D-glucuronate); alliin metabolism; benzene degradation III (anaerobic); brominated pyrroles biosynthesis; caffeine degradation V (bacteria, via trimethylurate); choline biosynthesis I; conversion of succinate to propanoate; curacin A biosynthesis; daunorubicin biosynthesis; emodin biosynthesis; ergosterol biosynthesis II; holomycin biosynthesis; hypoglycin biosynthesis; ibotenate and muscimol biosynthesis; methyl ketone biosynthesis (engineered); methylthiopropanoate degradation I (cleavage); mevalonate pathway IV (archaea); microcin C biosynthesis; naphthalene degradation (anaerobic); phosalacine biosynthesis; phosphatidylethanolamine biosynthesis II; phosphinothricin tripeptide biosynthesis; picolinate degradation; plasmalogen biosynthesis I (aerobic); purine nucleobases degradation I (anaerobic); purine nucleobases degradation II (anaerobic); saliniketal A biosynthesis; salinosporamide A biosynthesis; seleno-amino acid detoxification and volatilization II; sterigmatocystin biosynthesis; ubiquinol-10 biosynthesis (late decarboxylation); ubiquinol-6 biosynthesis (late decarboxylation); ubiquinol-6 biosynthesis from 4-aminobenzoate (yeast); ubiquinol-7 biosynthesis (late decarboxylation); ubiquinol-8 biosynthesis (late decarboxylation); ubiquinol-9 biosynthesis (late decarboxylation)